# 2-(S-pantetheinyl)-carbapenam-3-carboxylate methyltransferase
EC 2.1.1.394
Also called: thnK (gene name)

## Reactions in KEGG
- S-Adenosyl-L-methionine + Cob(I)alamin <=> S-Adenosyl-L-homocysteine + Methylcobalamin (R13182)
- Vitamin B12 + Reduced acceptor <=> Cob(I)alamin + Acceptor (R13183)
- (2R,3R,5R)-2-(S-Pantetheinyl)-carbapenam-3-carboxylate + 2 S-Adenosyl-L-methionine + Reduced acceptor <=> (2R,3R,5S,6R)-6-(Methyl)-2-(S-pantetheinyl)-carbapenam-3-carboxylate + S-Adenosyl-L-homocysteine + 5'-Deoxyadenosine + L-Methionine + Acceptor (R13357)
- Methylcobalamin + (2R,3R,5S)-2-(S-Pantetheinyl)-carbapenam-3-carboxylate + S-Adenosyl-L-methionine <=> Vitamin B12 + (2R,3R,5S,6R)-6-(Methyl)-2-(S-pantetheinyl)-carbapenam-3-carboxylate + 5'-Deoxyadenosine + L-Methionine (R13414)
- (2R,3R,5S,6R)-6-(Methyl)-2-(S-pantetheinyl)-carbapenam-3-carboxylate + 2 S-Adenosyl-L-methionine + Reduced acceptor <=> (2R,3R,5S,6R)-6-(Ethyl)-2-(S-pantetheinyl)-carbapenam-3-carboxylate + S-Adenosyl-L-homocysteine + 5'-Deoxyadenosine + L-Methionine + Acceptor (R13358)
- Methylcobalamin + (2R,3R,5S,6R)-6-(Methyl)-2-(S-pantetheinyl)-carbapenam-3-carboxylate + S-Adenosyl-L-methionine <=> Vitamin B12 + (2R,3R,5S,6R)-6-(Ethyl)-2-(S-pantetheinyl)-carbapenam-3-carboxylate + 5'-Deoxyadenosine + L-Methionine (R13415)

## Pathways
- Carbapenem biosynthesis (map00332)
- Biosynthesis of secondary metabolites (map01110)

## Orthologs
- 2-(S-pantetheinyl)-carbapenam-3-carboxylate methyltransferase (thnK, K18537)
